Thermodynamics of the reactions of arginosuccinate synthase (EC 6.3.4.5), NIST TECRDB

ATP(aq) + L-citrulline(aq) + L-aspartate(aq) = AMP(aq) + diphosphate(aq) + L-arginosuccinate(aq)
  Schuegraf A.; Ratner S.; Warner R.C.; J. Biol. Chem.; 235 3597 (1960). Method: spectrophotometry. Buffer: Tris (0.1 mol dm-3).
  - K' 2.14, T 311.15 K, pH 6.91, pMg 2.18, rating A
  - K' 69.5, T 311.15 K, pH 7.79, pMg 2.18, rating A
  - K' 38.3, T 311.15 K, pH 7.7, pMg 2.18, rating A
  - K' 0.14, T 311.15 K, pH 5.9, pMg 2.18, rating A